Pathway figure: Synthesis of (3R)-acetoin and 2,3-butanediol isomers by metabolically engineered Lactococcus lactis
Paper: Synthesis of (3R)-acetoin and 2,3-butanediol isomers by metabolically engineered Lactococcus lactis. Vijayalakshmi Kandasamy, et al. Sci Rep. 2016;6:36769. PMC5114678, Figure 1

Caption: Als (α-acetolactate synthase); Ald, (α-acetolactate decarboxylase); NoxE, (NADH oxidase); EcBDH (butandediol dehydrogenase from E. cloacae; SadB (alcohol dehydrogenase from A. xylosooxidans). The blue crosses indicate enzyme activities that have been eliminated. The final product obtained depends on the enzyme activities present, where (3R)-acetoin is formed when no additional enzyme activities are introduced, and m-BDO and R-BDO are formed when EcBDH and SadB are heterologously expressed respectively.
